Equation: 2 reduced [2Fe-2S]-[ferredoxin] + NAD(+) + H(+) = 2 oxidized [2Fe-2S]-[ferredoxin] + NADH
Left side:
- 2 x reduced [2Fe-2S]-[ferredoxin]: GENERIC:10001; reactive part [2Fe-2S](1+) (CHEBI:33738)
- NAD(+) [NAD(1−)]: CHEBI:57540; formula C21H26N7O14P2, charge -1; SMILES NC(=O)c1ccc[n+]([C@@H]2O[C@H](COP(=O)([O-])OP(=O)([O-])OC[C@H]3O[C@@H](n4cnc5c(N)ncnc54)[C@H](O)[C@@H]3O)[C@@H](O)[C@H]2O)c1
- H(+) [hydron]: CHEBI:15378; formula H, charge 1; SMILES [H+]
Right side:
- 2 x oxidized [2Fe-2S]-[ferredoxin]: GENERIC:10000; reactive part [2Fe-2S](2+) (CHEBI:33737)
- NADH [NADH(2−)]: CHEBI:57945; formula C21H27N7O14P2, charge -2; SMILES NC(=O)C1=CN([C@@H]2O[C@H](COP(=O)([O-])OP(=O)([O-])OC[C@H]3O[C@@H](n4cnc5c(N)ncnc54)[C@H](O)[C@@H]3O)[C@@H](O)[C@H]2O)C=CC1
Reaction SMILES (left to right): S1[Fe]S[Fe+]1.S1[Fe]S[Fe+]1.NC(=O)C1=CC=C[N+]([C@@H]2O[C@H](COP(=O)([O-])OP(=O)([O-])OC[C@H]3O[C@@H](N4C=NC5=C4N=CN=C5N)[C@H](O)[C@@H]3O)[C@@H](O)[C@H]2O)=C1.[H+]>>S1[Fe+]S[Fe+]1.S1[Fe+]S[Fe+]1.NC(=O)C1=CN([C@@H]2O[C@H](COP(=O)([O-])OP(=O)([O-])OC[C@H]3O[C@@H](N4C=NC5=C4N=CN=C5N)[C@H](O)[C@@H]3O)[C@@H](O)[C@H]2O)C=CC1
Status: approved, chemically balanced.

Enzymes curated in Swiss-Prot (43 proteins, 34 organisms):
- Acinetobacter baylyi (strain ATCC 33305 / BD413 / ADP1): antC (O85675; experimental; PMID:11114907); benC (P07771)
- Ectopseudomonas mendocina (Pseudomonas mendocina): tmoF (Q03304; experimental; PMID:17964805)
- Metapseudomonas resinovorans (Pseudomonas resinovorans): carAd (Q8GI14; experimental; PMID:12450807)
- Pseudomonas putida (Arthrobacter siderocapsulatus): bnzD (P08087); todA (P0C621); xylA (P21394; experimental; PMID:1327782); xylZ (P23101); bedA (Q07946); cmtAa (Q51973; curator inference; PMID:8631713); ndoR (Q52126; experimental; PMID:2294092, PMID:7037744)
- Ralstonia sp: nagAa (O52378; experimental; PMID:11872705)
- Xanthobacter versatilis: xamoF (A7IPX7; experimental; PMID:9312093)
- Burkholderia cepacia (Pseudomonas cepacia): cbdC (Q51603); andAa (Q84BZ0)
- Burkholderia sp. (strain RASC): dntAa (Q45692; curator inference; PMID:8759857)
- Cupriavidus sp. (strain PS12): tecA4 (O24679; by similarity)
- Escherichia coli (strain 55989 / EAEC): hcaD (B7LDD4; by sequence model)
- Escherichia coli (strain ATCC 8739 / DSM 1576 / NBRC 3972 / NCIMB 8545 / WDCM 00012 / Crooks): hcaD (B1IVT5; by sequence model)
- Escherichia coli (strain K12 / DH10B): hcaD (B1XB17; by sequence model)
- Escherichia coli (strain K12 / MC4100 / BW2952): hcaD (C4ZXB7; by sequence model)
- Escherichia coli (strain K12): hcaD (P77650)
- Escherichia coli (strain SE11): hcaD (B6I5B5; by sequence model)
- Escherichia coli (strain SMS-3-5 / SECEC): hcaD (B1LNJ8; by sequence model)
- Escherichia coli O139:H28 (strain E24377A / ETEC): hcaD (A7ZPY5; by sequence model)
- Escherichia coli O157:H7: hcaD (Q8XA71; by sequence model)
- Escherichia coli O157:H7 (strain EC4115 / EHEC): hcaD (B5Z115; by sequence model)
- Escherichia coli O17:K52:H18 (strain UMN026 / ExPEC): hcaD (B7N6C9; by sequence model)
- Escherichia coli O7:K1 (strain IAI39 / ExPEC): hcaD (B7NRJ1; by sequence model)
- Escherichia coli O9:H4 (strain HS): hcaD (A8A348; by sequence model)
- Paraburkholderia terrae: chcA (A0ABN6JNX6; curator inference; PMID:34965585)
- Paraburkholderia xenovorans (strain LB400): bphG (P37337)
- Photorhabdus laumondii subsp. laumondii (strain DSM 15139 / CIP 105565 / TT01) (Photorhabdus luminescens subsp. laumondii): hcaD (Q7N4V5; by sequence model)
- Pseudomonas putida (strain ATCC 700007 / DSM 6899 / JCM 31910 / BCRC 17059 / LMG 24140 / F1): todA (A5W4E9)
- Rhizorhabdus wittichii (strain DC-6 / KACC 16600) (Sphingomonas wittichii): cndC1 (X5CY81; curator inference; PMID:24928877)
- Rhodococcus jostii (strain RHA1): bphA4 (Q0S032; curator inference; PMID:17420585)
- Shigella flexneri serotype 5b (strain 8401): hcaD (Q0T1X7; by sequence model)
- Shigella sonnei (strain Ss046): hcaD (Q3YZ11; by sequence model)
- Sinomonas cyclohexanicum (Corynebacterium cyclohexanicum): chcAb (A0ABM7PSF0; curator inference; PMID:34583900)
- Sphingomonas sp: fdr (D5IGG6)
- Stenotrophomonas maltophilia (Pseudomonas maltophilia) (Xanthomonas maltophilia): ddmA2 (Q5S3I1; curator inference; PMID:15855162); ddmA1 (Q5S3I2; curator inference; PMID:15820213, PMID:15855162, PMID:16535584)
- Streptomyces griseus: (P24134)

Literature: PMID:1938912, PMID:1327782, PMID:2294092

Enzyme classification: EC 1.18.1.3, ferredoxin--NAD(+) reductase; EC 1.18.1.7, ferredoxin--NAD(P)(+) reductase (naphthalene dioxygenase ferredoxin-specific)
Gene Ontology function: GO:0008860 ferredoxin-NAD+ reductase activity
Cross-references: MetaCyc RXN-14040; EcoCyc FERREDOXIN--NAD%2b-REDUCTASE-RXN; MetaCyc FERREDOXIN--NAD%2b-REDUCTASE-RXN; KEGG R05875
Rhea entry RHEA:16521.
